Akr1c20 (MGI:MGI:2151104)
GO-CAM causal activity model. Organism: Mus musculus.

Annotated activities:
- Akr1c20 has alcohol dehydrogenase (NADP+) activity [sequence alignment: PMID 12562828]
- Akr1c20 acts causally upstream of or within steroid biosynthetic process [sequence alignment: PMID 12562828]